Compound: (+)-Prosopinine
KEGG compound C10167

## Properties
  Formula: C18H35NO3
  Exact mass: 313.2617
  Mol weight: 313.48

## Classification
  Lipids > SP  Sphingolipids > SP01 Sphingoid bases > SP0108 Sphingoid base analogs
  Phytochemical compounds > Alkaloids > Alkaloids derived from lysine > Piperidine alkaloids

## Cross-references
  CAS: 14058-39-0
  PubChem: 12353
  ChEBI: 43
  KNApSAcK: C00002067
  J-GLOBAL: J591.189C
